# Isowillardiine
KEGG compound C08289

[Properties]
- Formula: C7H9N3O4
- Exact mass: 199.0593
- Mol weight: 199.16

[Cross-references]
- CAS: 21381-33-9
- PubChem: 10487
- ChEBI: 6072
- KNApSAcK: C00001375
- NIKKAJI: J15.311G
